AT5G04760 regulon (part 1 of 2)
Arabidopsis thaliana, PlantRegMap

Regulator gene: Duplicated homeodomain-like superfamily protein

Targets (991):
- LHY (AT1G01060), Homeodomain-like superfamily protein: ChIP-seq (seedling)
- AT1G01150, Homeodomain-like protein with RING/FYVE/PHD-type zinc finger domain-containing protein: ChIP-seq (seedling)
- AT1G01225, NC domain-containing protein-like protein: ChIP-seq (seedling)
- ASG4 (AT1G01520), Homeodomain-like superfamily protein: ChIP-seq (seedling)
- CYP86A4 (AT1G01600), cytochrome P450, family 86, subfamily A, polypeptide 4: ChIP-seq (seedling)
- AT1G01760, denosine deaminases acting on tRNA: ChIP-seq (seedling)
- PLIM2b (AT1G01780), GATA type zinc finger transcription factor family protein: ChIP-seq (seedling)
- KEA1 (AT1G01790), K+ efflux antiporter 1: ChIP-seq (seedling)
- ARK2 (AT1G01950), armadillo repeat kinesin 2: ChIP-seq (seedling)
- AT1G02074: ChIP-seq (seedling)
- VAD1 (AT1G02120), GRAM domain family protein: ChIP-seq (seedling)
- IMPA-6 (AT1G02690), importin alpha isoform 6: ChIP-seq (seedling)
- CSLD5 (AT1G02730), cellulose synthase-like D5: ChIP-seq (seedling)
- WEE1 (AT1G02970), WEE1-like kinase: ChIP-seq (seedling)
- AT1G03022: ChIP-seq (seedling)
- ATDUF1 (AT1G03300), agenet domain protein (DOMAIN OF UNKNOWN FUNCTION 724 1): ChIP-seq (seedling)
- AT1G03340, uncharacterized protein: ChIP-seq (seedling)
- RRP4 (AT1G03360), ribosomal RNA processing 4: ChIP-seq (seedling)
- AT1G03400, 2-oxoglutarate (2OG) and Fe(II)-dependent oxygenase superfamily protein: ChIP-seq (seedling)
- AT1G03940, HXXXD-type acyl-transferase family protein: ChIP-seq (seedling)
- AT1G04425, ncRNA: ChIP-seq (seedling)
- AT1G04590, PPR containing-like protein: ChIP-seq (seedling)
- AT1G04910, O-fucosyltransferase family protein: ChIP-seq (seedling)
- AT1G05790, lipase class 3 family protein: ChIP-seq (seedling)
- AT1G05835, PHD finger protein: ChIP-seq (seedling)
- AT1G05910, cell division cycle protein 48-related / CDC48-like protein: ChIP-seq (seedling)
- AT1G05970, RNA-binding (RRM/RBD/RNP motifs) family protein: ChIP-seq (seedling)
- AT1G06380, Ribosomal protein L1p/L10e family: ChIP-seq (seedling)
- AT1G06420, DNA ligase-like protein: ChIP-seq (seedling)
- AT1G06550, ATP-dependent caseinolytic (Clp) protease/crotonase family protein: ChIP-seq (seedling)
- AT1G06560, NOL1/NOP2/sun family protein: ChIP-seq (seedling)
- AT1G07050, CCT motif family protein: ChIP-seq (seedling)
- MIR847 (AT1G07051), ncRNA: ChIP-seq (seedling)
- AT1G07400, HSP20-like chaperones superfamily protein: ChIP-seq (seedling)
- AT1G07470, Transcription factor IIA, alpha/beta subunit: ChIP-seq (seedling)
- AT1G07830, ribosomal protein L29 family protein: ChIP-seq (seedling)
- AT1G07860, Serine/Threonine-kinase RLCKVII protein: ChIP-seq (seedling)
- AT1G08350, Endomembrane protein 70 protein family: ChIP-seq (seedling)
- SSL3 (AT1G08470), strictosidine synthase-like 3: ChIP-seq (seedling)
- EDR1 (AT1G08720), Protein kinase superfamily protein: ChIP-seq (seedling)
- AT1G09421, ncRNA: ChIP-seq (seedling)
- AT1G09800, Pseudouridine synthase family protein: ChIP-seq (seedling)
- AT1G09995, DNA repair DEAD helicase RAD3/XP-D subfamily protein: ChIP-seq (seedling)
- GSTU18 (AT1G10360), glutathione S-transferase TAU 18: ChIP-seq (seedling)
- PUB18 (AT1G10560), plant U-box 18: ChIP-seq (seedling)
- AT1G11670, MATE efflux family protein: ChIP-seq (seedling)
- AT1G11785, uncharacterized protein: ChIP-seq (seedling)
- AT1G12000, Phosphofructokinase family protein: ChIP-seq (seedling)
- HPR3 (AT1G12550), D-isomer specific 2-hydroxyacid dehydrogenase family protein: ChIP-seq (seedling)
- MAP1C (AT1G13270), methionine aminopeptidase 1B: ChIP-seq (seedling)
- ST4B (AT1G13420), sulfotransferase 4B: ChIP-seq (seedling)
- ST4C (AT1G13430), sulfotransferase 4C: ChIP-seq (seedling)
- AT1G13550, hypothetical protein (DUF1262): ChIP-seq (seedling)
- QUL1 (AT1G13860), QUASIMODO2 LIKE 1: ChIP-seq (seedling)
- AT1G14060, GCK domain-containing protein: ChIP-seq (seedling)
- AT1G14230, GDA1/CD39 nucleoside phosphatase family protein: ChIP-seq (seedling)
- AT1G14315, F-box and associated interaction domains-containing protein: ChIP-seq (seedling)
- RDR1 (AT1G14790), RNA-dependent RNA polymerase 1: ChIP-seq (seedling)
- PCR2 (AT1G14870), PLANT CADMIUM RESISTANCE 2: ChIP-seq (seedling)
- HMGA (AT1G14900), high mobility group A: ChIP-seq (seedling)
- AT1G15250, Zinc-binding ribosomal protein family protein: ChIP-seq (seedling)
- AT1G15320, seed dormancy control protein: ChIP-seq (seedling)
- PDF1A (AT1G15390), peptide deformylase 1A: ChIP-seq (seedling)
- GA3OX1 (AT1G15550), gibberellin 3-oxidase 1: ChIP-seq (seedling)
- CCR1 (AT1G15950), cinnamoyl coa reductase 1: ChIP-seq (seedling)
- ADAP (AT1G16060), ARIA-interacting double AP2 domain protein: ChIP-seq (seedling)
- AT1G16100, tRNA-Lys: ChIP-seq (seedling)
- GAPCP-2 (AT1G16300), glyceraldehyde-3-phosphate dehydrogenase of plastid 2: ChIP-seq (seedling)
- CYCB3;1 (AT1G16330), cyclin b3;1: ChIP-seq (seedling)
- AT1G17310, MADS-box transcription factor family protein: ChIP-seq (seedling)
- EER4 (AT1G17440), Transcription initiation factor TFIID subunit A: ChIP-seq (seedling)
- TIM23-1 (AT1G17530), translocase of inner mitochondrial membrane 23: ChIP-seq (seedling)
- EGY3 (AT1G17870), ethylene-dependent gravitropism-deficient and yellow-green-like 3: ChIP-seq (seedling)
- AT1G18310, glycosyl hydrolase family 81 protein: ChIP-seq (seedling)
- AT1G18320, Mitochondrial import inner membrane translocase subunit Tim17/Tim22/Tim23 family protein: ChIP-seq (seedling)
- AT1G18415, ncRNA: ChIP-seq (seedling)
- AT1G18910, zinc ion binding protein: ChIP-seq (seedling)
- AT1G19140, ubiquinone biosynthesis COQ9-like protein: ChIP-seq (seedling)
- AT1G19373, ncRNA: ChIP-seq (seedling)
- AT1G19650, Sec14p-like phosphatidylinositol transfer family protein: ChIP-seq (seedling)
- AT1G19930, Galactose oxidase/kelch repeat superfamily protein: ChIP-seq (seedling)
- OPCL1 (AT1G20510), OPC-8:0 CoA ligase1: ChIP-seq (seedling)
- AT1G20515, ncRNA: ChIP-seq (seedling)
- AT1G20816, outer envelope pore-like protein: ChIP-seq (seedling)
- AT1G21070, Nucleotide-sugar transporter family protein: ChIP-seq (seedling)
- AT1G22403, ncRNA: ChIP-seq (seedling)
- TH1 (AT1G22940), thiamine biosynthesis protein: ChIP-seq (seedling)
- AT1G23149: ChIP-seq (seedling)
- AT1G23150, uncharacterized protein: ChIP-seq (seedling)
- AT1G24145, uncharacterized protein: ChIP-seq (seedling)
- NFD2 (AT1G24450), Ribonuclease III family protein: ChIP-seq (seedling)
- AT1G25375, Metallo-hydrolase/oxidoreductase superfamily protein: ChIP-seq (seedling)
- AT1G26235, ncRNA: ChIP-seq (seedling)
- GRF12 (AT1G26480), general regulatory factor 12: ChIP-seq (seedling)
- AT1G26500, Pentatricopeptide repeat (PPR) superfamily protein: ChIP-seq (seedling)
- AT1G27000, GRIP/coiled-coil protein, putative (DUF1664): ChIP-seq (seedling)
- AT1G27020, plant/protein: ChIP-seq (seedling)
- AT1G27420, Galactose oxidase/kelch repeat superfamily protein: ChIP-seq (seedling)
- AT1G27480, alpha/beta-Hydrolases superfamily protein: ChIP-seq (seedling)
- AT1G27890, Polynucleotidyl transferase, ribonuclease H-like superfamily protein: ChIP-seq (seedling)
- AT1G27900, RNA helicase family protein: ChIP-seq (seedling)
- ABCB14 (AT1G28010), P-glycoprotein 14: ChIP-seq (seedling)
- SOT7 (AT1G28170), sulfotransferase 7: ChIP-seq (seedling)
- GRX480 (AT1G28480), Thioredoxin superfamily protein: ChIP-seq (seedling)
- AT1G28530, deneddylase: ChIP-seq (seedling)
- AT1G28570, SGNH hydrolase-type esterase superfamily protein: ChIP-seq (seedling)
- AT1G28760, guanosine-3',5'-bis (diphosphate) 3'-pyrophosphohydrolase, putative (DUF2215): ChIP-seq (seedling)
- AT1G29025, Calcium-binding EF-hand family protein: ChIP-seq (seedling)
- AT1G29179, cysteine/histidine-rich C1 domain protein: ChIP-seq (seedling)
- CIPK18 (AT1G29230), CBL-interacting protein kinase 18: ChIP-seq (seedling)
- AT1G29250, Alba DNA/RNA-binding protein: ChIP-seq (seedling)
- UNE1 (AT1G29300), intracellular protein transporter, putative (DUF641): ChIP-seq (seedling)
- AT1G29420, SAUR-like auxin-responsive protein family: ChIP-seq (seedling)
- AT1G29460, SAUR-like auxin-responsive protein family: ChIP-seq (seedling)
- AT1G29465, uncharacterized protein: ChIP-seq (seedling)
- AT1G29530, uncharacterized protein: ChIP-seq (seedling)
- AT1G29840, alpha/beta-Hydrolases superfamily protein: ChIP-seq (seedling)
- CAB2 (AT1G29920), chlorophyll A/B-binding protein 2: ChIP-seq (seedling)
- AT1G30090, Galactose oxidase/kelch repeat superfamily protein: ChIP-seq (seedling)
- CCC1 (AT1G30450), cation-chloride co-transporter 1: ChIP-seq (seedling)
- AT1G30660, nucleic acid binding protein: ChIP-seq (seedling)
- AT1G30680, toprim domain-containing protein: ChIP-seq (seedling)
- AT1G31040, PLATZ transcription factor family protein: ChIP-seq (seedling)
- AT1G31440, SH3 domain-containing protein: ChIP-seq (seedling)
- TRM9 (AT1G31600), RNA-binding (RRM/RBD/RNP motifs) family protein: ChIP-seq (seedling)
- AT1G31620, uncharacterized protein: ChIP-seq (seedling)
- AT1G31790, Tetratricopeptide repeat (TPR)-like superfamily protein: ChIP-seq (seedling)
- CYP97A3 (AT1G31800), cytochrome P450, family 97, subfamily A, polypeptide 3: ChIP-seq (seedling)
- PUT1 (AT1G31820), Amino acid permease family protein: ChIP-seq (seedling)
- AT1G31935, ncRNA: ChIP-seq (seedling)
- AT1G32780, GroES-like zinc-binding dehydrogenase family protein: ChIP-seq (seedling)
- AT1G33350, Pentatricopeptide repeat (PPR) superfamily protein: ChIP-seq (seedling)
- AT1G33475, SNARE-like superfamily protein: ChIP-seq (seedling)
- AT1G33480, RING/U-box superfamily protein: ChIP-seq (seedling)
- AT1G33500, tropomyosin: ChIP-seq (seedling)
- AT1G33680, KH domain-containing protein: ChIP-seq (seedling)
- AT1G34420, leucine-rich repeat transmembrane protein kinase family protein: ChIP-seq (seedling)
- AT1G35180, TRAM, LAG1 and CLN8 (TLC) lipid-sensing domain containing protein: ChIP-seq (seedling)
- AT1G35220, FAM91 carboxy-terminus protein: ChIP-seq (seedling)
- AT1G35350, EXS (ERD1/XPR1/SYG1) family protein: ChIP-seq (seedling)
- AT1G35625, RING/U-box superfamily protein: ChIP-seq (seedling)
- GA20OX5 (AT1G44090), gibberellin 20-oxidase 5: ChIP-seq (seedling)
- CYCA1;1 (AT1G44110), Cyclin A1;1: ChIP-seq (seedling)
- AT1G44830, Integrase-type DNA-binding superfamily protein: ChIP-seq (seedling)
- AT1G45010, TRAM, LAG1 and CLN8 (TLC) lipid-sensing domain containing protein: ChIP-seq (seedling)
- AT1G45015, MD-2-related lipid recognition domain-containing protein: ChIP-seq (seedling)
- AT1G48430, Dihydroxyacetone kinase: ChIP-seq (seedling)
- AT1G49010, Duplicated homeodomain-like superfamily protein: ChIP-seq (seedling)
- AT1G49220, RING/U-box superfamily protein: ChIP-seq (seedling)
- ICK5 (AT1G49620), Cyclin-dependent kinase inhibitor family protein: ChIP-seq (seedling)
- CXE5 (AT1G49660), carboxyesterase 5: ChIP-seq (seedling)
- AT1G50380, Prolyl oligopeptidase family protein: ChIP-seq (seedling)
- AT1G52600, Peptidase S24/S26A/S26B/S26C family protein: ChIP-seq (seedling)
- IAA6 (AT1G52830), indole-3-acetic acid 6: ChIP-seq (seedling)
- AT1G53360, F-box/associated interaction domain protein: ChIP-seq (seedling)
- AT1G53790, F-box and associated interaction domains-containing protein: ChIP-seq (seedling)
- PAE1 (AT1G53850), 20S proteasome alpha subunit E1: ChIP-seq (seedling)
- AT1G54010, GDSL-like Lipase/Acylhydrolase superfamily protein: ChIP-seq (seedling)
- AT1G54200, DNA mismatch repair Msh6-like protein: ChIP-seq (seedling)
- AT1G55980, FAD/NAD(P)-binding oxidoreductase family protein: ChIP-seq (seedling)
- AT1G56085, Cyclophilin: ChIP-seq (seedling)
- AT1G56165, ncRNA: ChIP-seq (seedling)
- AT1G56345, Pseudouridine synthase family protein: ChIP-seq (seedling)
- TPR5 (AT1G56440), Tetratricopeptide repeat (TPR)-like superfamily protein: ChIP-seq (seedling)
- PBG1 (AT1G56450), 20S proteasome beta subunit G1: ChIP-seq (seedling)
- AT1G60160, Potassium transporter family protein: ChIP-seq (seedling)
- AT1G60640, stress response protein: ChIP-seq (seedling)
- RECQ4B (AT1G60930), RECQ helicase L4B: ChIP-seq (seedling)
- AT1G60970, SNARE-like superfamily protein: ChIP-seq (seedling)
- CPSF73-I (AT1G61010), cleavage and polyadenylation specificity factor 73-I: ChIP-seq (seedling)
- AT1G61450, CAP-gly domain linker: ChIP-seq (seedling)
- ASP4 (AT1G62800), aspartate aminotransferase 4: ChIP-seq (seedling)
- AT1G62914, pentatricopeptide (PPR) repeat-containing protein: ChIP-seq (seedling)
- AT1G63740, Disease resistance protein (TIR-NBS-LRR class) family: ChIP-seq (seedling)
- IMP4 (AT1G63780), Ribosomal RNA processing Brix domain protein: ChIP-seq (seedling)
- ENODL8 (AT1G64640), early nodulin-like protein 8: ChIP-seq (seedling)
- CYP89A2 (AT1G64900), cytochrome P450, family 89, subfamily A, polypeptide 2: ChIP-seq (seedling)
- CYP89A6 (AT1G64940), cytochrome P450, family 87, subfamily A, polypeptide 6: ChIP-seq (seedling)
- XTH17 (AT1G65310), xyloglucan endotransglucosylase/hydrolase 17: ChIP-seq (seedling)
- VIM2 (AT1G66050), Zinc finger (C3HC4-type RING finger) family protein: ChIP-seq (seedling)
- ZFP4 (AT1G66140), zinc finger protein 4: ChIP-seq (seedling)
- AT1G66510, AAR2 protein family: ChIP-seq (seedling)
- AT1G66780, MATE efflux family protein: ChIP-seq (seedling)
- AT1G67105, ncRNA: ChIP-seq (seedling)
- emb1688 (AT1G67440), Minichromosome maintenance (MCM2/3/5) family protein: ChIP-seq (seedling)
- AT1G67680, SRP72 RNA-binding domain-containing protein: ChIP-seq (seedling)
- AT1G67820, Protein phosphatase 2C family protein: ChIP-seq (seedling)
- AT1G67930, Golgi transport complex protein-like protein: ChIP-seq (seedling)
- AT1G68110, ENTH/ANTH/VHS superfamily protein: ChIP-seq (seedling)
- LINC3 (AT1G68790), little nuclei3: ChIP-seq (seedling)
- AT1G68875, uncharacterized protein: ChIP-seq (seedling)
- AT1G69050, uncharacterized protein: ChIP-seq (seedling)
- AT1G69290, Pentatricopeptide repeat (PPR) superfamily protein: ChIP-seq (seedling)
- ELF5A-3 (AT1G69410), eukaryotic elongation factor 5A-3: ChIP-seq (seedling)
- AT1G69520, S-adenosyl-L-methionine-dependent methyltransferases superfamily protein: ChIP-seq (seedling)
- CUL3B (AT1G69670), cullin 3B: ChIP-seq (seedling)
- AT1G69680, ran guanine nucleotide release factor, putative (Mog1/PsbP/DUF1795-like photosystem II reaction center PsbP family protein): ChIP-seq (seedling)
- AT1G69710, Regulator of chromosome condensation (RCC1) family with FYVE zinc finger domain-containing protein: ChIP-seq (seedling)
- AT1G70150, zinc ion binding protein: ChIP-seq (seedling)
- AOAT2 (AT1G70580), alanine-2-oxoglutarate aminotransferase 2: ChIP-seq (seedling)
- AT1G70600, Ribosomal protein L18e/L15 superfamily protein: ChIP-seq (seedling)
- ABCB26 (AT1G70610), transporter associated with antigen processing protein 1: ChIP-seq (seedling)
- MLP28 (AT1G70830), MLP-like protein 28: ChIP-seq (seedling)
- MLP43 (AT1G70890), MLP-like protein 43: ChIP-seq (seedling)
- AT1G71070, Core-2/I-branching beta-1,6-N-acetylglucosaminyltransferase family protein: ChIP-seq (seedling)
- AT1G71110, uncharacterized protein: ChIP-seq (seedling)
- AT1G71350, eukaryotic translation initiation factor SUI1 family protein: ChIP-seq (seedling)
- AT1G71530, Protein kinase superfamily protein: ChIP-seq (seedling)
- AT1G72250, Di-glucose binding protein with Kinesin motor domain-containing protein: ChIP-seq (seedling)
- AT1G72270, nucleolar pre-ribosomal-associated protein: ChIP-seq (seedling)
- ERO1 (AT1G72280), endoplasmic reticulum oxidoreductins 1: ChIP-seq (seedling)
- ERF73 (AT1G72360), Integrase-type DNA-binding superfamily protein: ChIP-seq (seedling)
- AT1G72500, inter alpha-trypsin inhibitor, heavy chain-like protein: ChIP-seq (seedling)
- iqd8 (AT1G72670), IQ-domain 8: ChIP-seq (seedling)
- AT1G72690, neurofilament heavy protein: ChIP-seq (seedling)
- AT1G72850, Disease resistance protein (TIR-NBS class): ChIP-seq (seedling)
- AT1G72940, Toll-Interleukin-Resistance (TIR) domain-containing protein: ChIP-seq (seedling)
- AT1G73380, uncharacterized protein: ChIP-seq (seedling)
- AT1G73530, RNA-binding (RRM/RBD/RNP motifs) family protein: ChIP-seq (seedling)
- AT1G73570, HCP-like superfamily protein: ChIP-seq (seedling)
- AT1G73940, tumor necrosis factor receptor family protein: ChIP-seq (seedling)
- AT1G75140, uncharacterized protein: ChIP-seq (seedling)
- AT1G76020, Thioredoxin superfamily protein: ChIP-seq (seedling)
- AT1G76570, Chlorophyll A-B binding family protein: ChIP-seq (seedling)
- AT1G76630, Tetratricopeptide repeat (TPR)-like superfamily protein: ChIP-seq (seedling)
- ADH1 (AT1G77120), alcohol dehydrogenase 1: ChIP-seq (seedling)
- VPS45 (AT1G77140), vacuolar protein sorting 45: ChIP-seq (seedling)
- AT1G77200, Integrase-type DNA-binding superfamily protein: ChIP-seq (seedling)
- AT1G77230, Tetratricopeptide repeat (TPR)-like superfamily protein: ChIP-seq (seedling)
- AT1G77400, extensin-like protein: ChIP-seq (seedling)
- AT1G77550, tubulin-tyrosine ligase: ChIP-seq (seedling)
- AT1G77570, Winged helix-turn-helix transcription repressor DNA-binding protein: ChIP-seq (seedling)
- AT1G78020, senescence-associated family protein, putative (DUF581): ChIP-seq (seedling)
- At1g78690p (AT1G78690), Phospholipid/glycerol acyltransferase family protein: ChIP-seq (seedling)
- AT1G78820, D-mannose binding lectin protein with Apple-like carbohydrate-binding domain-containing protein: ChIP-seq (seedling)
- AT1G78910, Pseudouridine synthase family protein: ChIP-seq (seedling)
- AT1G78990, HXXXD-type acyl-transferase family protein: ChIP-seq (seedling)
- AT1G79190, ARM repeat superfamily protein: ChIP-seq (seedling)
- ALIS5 (AT1G79450), ALA-interacting subunit 5: ChIP-seq (seedling)
- NHX6 (AT1G79610), Na+/H+ antiporter 6: ChIP-seq (seedling)
- TED3 (AT1G79810), Pex2/Pex12 N-terminal domain-containing protein / zinc finger (C3HC4-type RING finger) family protein: ChIP-seq (seedling)
- TMM (AT1G80080), Leucine-rich repeat (LRR) family protein: ChIP-seq (seedling)
- EMB2753 (AT1G80410), tetratricopeptide repeat (TPR)-containing protein: ChIP-seq (seedling)
- PTAC17 (AT1G80480), plastid transcriptionally active 17: ChIP-seq (seedling)
- WIN1 (AT1G80600), HOPW1-1-interacting 1: ChIP-seq (seedling)
- SAR3 (AT1G80680), SUPPRESSOR OF AUXIN RESISTANCE 3: ChIP-seq (seedling)
- AT1G80700, stress response NST1-like protein: ChIP-seq (seedling)
- AT1G80750, Ribosomal protein L30/L7 family protein: ChIP-seq (seedling)
- PLMT (AT1G80860), phospholipid N-methyltransferase: ChIP-seq (seedling)
- AT1G80865, uncharacterized protein: ChIP-seq (seedling)
- PDE345 (AT2G01140), Aldolase superfamily protein: ChIP-seq (seedling)
- AT2G01440, DEAD/DEAH box RNA helicase family protein: ChIP-seq (seedling)
- STL2P (AT2G01470), SEC12P-like 2 protein: ChIP-seq (seedling)
- RIE1 (AT2G01735), RING-finger protein for embryogenesi: ChIP-seq (seedling)
- RR14 (AT2G01760), response regulator 14: ChIP-seq (seedling)
- AT2G01810, RING/FYVE/PHD zinc finger superfamily protein: ChIP-seq (seedling)
- AT2G02750, Pentatricopeptide repeat (PPR) superfamily protein: ChIP-seq (seedling)
- AT2G03550, alpha/beta-Hydrolases superfamily protein: ChIP-seq (seedling)
- AT2G03780, Translin family protein: ChIP-seq (seedling)
- AT2G04080, MATE efflux family protein: ChIP-seq (seedling)
- EMB2761 (AT2G04842), threonyl-tRNA synthetase, putative / threonine-tRNA ligase: ChIP-seq (seedling)
- LHCB2.2 (AT2G05070), photosystem II light harvesting complex protein 2.2: ChIP-seq (seedling)
- PGR5 (AT2G05620), proton gradient regulation 5: ChIP-seq (seedling)
- AT2G11890, adenylate cyclase: ChIP-seq (seedling)
- AT2G13550, uncharacterized protein: ChIP-seq (seedling)
- CYP705A13 (AT2G14100), cytochrome P450, family 705, subfamily A, polypeptide 13: ChIP-seq (seedling)
- AT2G14860, Peroxisomal membrane 22 kDa (Mpv17/PMP22) family protein: ChIP-seq (seedling)
- UGT73B5 (AT2G15480), UDP-glucosyl transferase 73B5: ChIP-seq (seedling)
- SQN (AT2G15790), peptidyl-prolyl cis-trans isomerase / cyclophilin-40 (CYP40) / rotamase: ChIP-seq (seedling)
- ASE1 (AT2G16570), GLN phosphoribosyl pyrophosphate amidotransferase 1: ChIP-seq (seedling)
- AT2G16660, Major facilitator superfamily protein: ChIP-seq (seedling)
- MSI2 (AT2G16780), Transducin family protein / WD-40 repeat family protein: ChIP-seq (seedling)
- AT2G16980, Major facilitator superfamily protein: ChIP-seq (seedling)
- AT2G17030, F-box SKIP23-like protein (DUF295): ChIP-seq (seedling)
- AT2G17140, Pentatricopeptide repeat (PPR) superfamily protein: ChIP-seq (seedling)
- EXL5 (AT2G17230), EXORDIUM like 5: ChIP-seq (seedling)
- AT2G17670, Tetratricopeptide repeat (TPR)-like superfamily protein: ChIP-seq (seedling)
- AT2G17970, 2-oxoglutarate (2OG) and Fe(II)-dependent oxygenase superfamily protein: ChIP-seq (seedling)
- TAF14 (AT2G18000), TBP-associated factor 14: ChIP-seq (seedling)
- EMB2296 (AT2G18020), Ribosomal protein L2 family: ChIP-seq (seedling)
- MSRA5 (AT2G18030), Peptide methionine sulfoxide reductase family protein: ChIP-seq (seedling)
- AT2G18210, uncharacterized protein: ChIP-seq (seedling)
- AT2G19350, transmembrane protein (DUF872): ChIP-seq (seedling)
- AT2G19650, Cysteine/Histidine-rich C1 domain family protein: ChIP-seq (seedling)
- AT2G19740, Ribosomal protein L31e family protein: ChIP-seq (seedling)
- AT2G19910, RNA-dependent RNA polymerase family protein: ChIP-seq (seedling)
- AT2G19940, Putative N-acetyl-gamma-glutamyl-phosphate reductase: ChIP-seq (seedling)
- RPT2b (AT2G20140), AAA-type ATPase family protein: ChIP-seq (seedling)
- AT2G20142, Toll-Interleukin-Resistance (TIR) domain family protein: ChIP-seq (seedling)
- CLASP (AT2G20190), CLIP-associated protein: ChIP-seq (seedling)
- AT2G20410, RNA-binding ASCH domain protein: ChIP-seq (seedling)
- AT2G20835, uncharacterized protein: ChIP-seq (seedling)
- AT2G20920, chaperone (DUF3353): ChIP-seq (seedling)
- AT2G21210, SAUR-like auxin-responsive protein family: ChIP-seq (seedling)
- LEA (AT2G21490), dehydrin LEA: ChIP-seq (seedling)
- AT2G21500, RING/U-box superfamily protein: ChIP-seq (seedling)
- AT2G21830, Cysteine/Histidine-rich C1 domain family protein: ChIP-seq (seedling)
- AT2G22100, RNA-binding (RRM/RBD/RNP motifs) family protein: ChIP-seq (seedling)
- AT2G22122, uncharacterized protein: ChIP-seq (seedling)
- MIPS2 (AT2G22240), myo-inositol-1-phosphate synthase 2: ChIP-seq (seedling)
- AT2G22270, hematological/neurological-like protein: ChIP-seq (seedling)
- scpl10 (AT2G23000), serine carboxypeptidase-like 10: ChIP-seq (seedling)
- AT2G23300, Leucine-rich repeat protein kinase family protein: ChIP-seq (seedling)
- AT2G24650, B3 domain-containing protein REM13: ChIP-seq (seedling)
- AT2G24735, ncRNA: ChIP-seq (seedling)
- AT2G24860, DnaJ/Hsp40 cysteine-rich domain superfamily protein: ChIP-seq (seedling)
- RLP21 (AT2G25470), receptor like protein 21: ChIP-seq (seedling)
- AT2G25735, uncharacterized protein: ChIP-seq (seedling)
- MIR825 (AT2G26211), ncRNA: ChIP-seq (seedling)
- SMU2 (AT2G26460), RED family protein: ChIP-seq (seedling)
- PID2 (AT2G26700), AGC (cAMP-dependent, cGMP-dependent and protein kinase C) kinase family protein: ChIP-seq (seedling)
- CYP705A9 (AT2G27010), cytochrome P450, family 705, subfamily A, polypeptide 9: ChIP-seq (seedling)
- NF-YB11 (AT2G27470), nuclear factor Y, subunit B11: ChIP-seq (seedling)
- AT2G27660, Cysteine/Histidine-rich C1 domain family protein: ChIP-seq (seedling)
- CKS2 (AT2G27970), CDK-subunit 2: ChIP-seq (seedling)
- FRU (AT2G28160), FER-like regulator of iron uptake: ChIP-seq (seedling)
- KCS12 (AT2G28630), 3-ketoacyl-CoA synthase 12: ChIP-seq (seedling)
- AT2G29710, UDP-Glycosyltransferase superfamily protein: ChIP-seq (seedling)
- CTF2B (AT2G29720), FAD/NAD(P)-binding oxidoreductase family protein: ChIP-seq (seedling)
- AT2G30150, UDP-Glycosyltransferase superfamily protein: ChIP-seq (seedling)
- PBCP (AT2G30170), Protein phosphatase 2C family protein: ChIP-seq (seedling)
- AT2G30460, Nucleotide/sugar transporter family protein: ChIP-seq (seedling)
- AT2G30945, ncRNA: ChIP-seq (seedling)
- RUS2 (AT2G31190), root UVB sensitive protein (Protein of unknown function, DUF647): ChIP-seq (seedling)
- AT2G32200, cysteine-rich/transmembrane domain A-like protein: ChIP-seq (seedling)
- CCT1 (AT2G32260), phosphorylcholine cytidylyltransferase: ChIP-seq (seedling)
- AT2G32320, tRNAHis guanylyltransferase: ChIP-seq (seedling)
- HDG3 (AT2G32370), homeodomain GLABROUS 3: ChIP-seq (seedling)
- EMB2795 (AT2G32590), condensin complex subunit: ChIP-seq (seedling)
- AT2G32640, Lycopene beta/epsilon cyclase protein: ChIP-seq (seedling)
- AT2G33400, FK506-binding nuclear-like protein: ChIP-seq (seedling)
- AT2G34186, uncharacterized protein: ChIP-seq (seedling)
- AT2G34355, Major facilitator superfamily protein: ChIP-seq (seedling)
- LHB1B1 (AT2G34430), light-harvesting chlorophyll-protein complex II subunit B1: ChIP-seq (seedling)
- AT2G34620, Mitochondrial transcription termination factor family protein: ChIP-seq (seedling)
- AT2G35040, AICARFT/IMPCHase bienzyme family protein: ChIP-seq (seedling)
- AT2G35050, kinase superfamily with octicosapeptide/Phox/Bem1p domain-containing protein: ChIP-seq (seedling)
- GIK (AT2G35270), Putative AT-hook DNA-binding family protein: ChIP-seq (seedling)
- LEA18 (AT2G35300), Late embryogenesis abundant protein, group 1 protein: ChIP-seq (seedling)
- GDCH (AT2G35370), glycine decarboxylase complex H: ChIP-seq (seedling)
- AT2G35640, Homeodomain-like superfamily protein: ChIP-seq (seedling)
- AT2G36160, Ribosomal protein S11 family protein: ChIP-seq (seedling)
- AT2G36200, P-loop containing nucleoside triphosphate hydrolases superfamily protein: ChIP-seq (seedling)
- AT2G36500, CBS / octicosapeptide/Phox/Bemp1 (PB1) domains-containing protein: ChIP-seq (seedling)
- DOGT1 (AT2G36800), don-glucosyltransferase 1: ChIP-seq (seedling)
- AT2G36810, ARM repeat superfamily protein: ChIP-seq (seedling)
- AT2G36940: ChIP-seq (seedling)
- AT2G37050, Leucine-rich repeat protein kinase family protein: ChIP-seq (seedling)
- AT2G37240, Thioredoxin superfamily protein: ChIP-seq (seedling)
- AT2G37370, centrosomal protein of 135 kDa-like protein: ChIP-seq (seedling)
- AT2G37600, Ribosomal protein L36e family protein: ChIP-seq (seedling)
- AT2G37700, Fatty acid hydroxylase superfamily: ChIP-seq (seedling)
- PHT4;2 (AT2G38060), phosphate transporter 4;2: ChIP-seq (seedling)
- AT2G38160, uncharacterized protein: ChIP-seq (seedling)
- AT2G38450, Sel1 repeat protein: ChIP-seq (seedling)
- WRKY33 (AT2G38470), WRKY DNA-binding protein 33: ChIP-seq (seedling)
- AT2G38640, LURP-one-like protein (DUF567): ChIP-seq (seedling)
- EMB2765 (AT2G38770), P-loop containing nucleoside triphosphate hydrolases superfamily protein: ChIP-seq (seedling)
- AT2G38823, uncharacterized protein: ChIP-seq (seedling)
- AT2G38830, Ubiquitin-conjugating enzyme/RWD-like protein: ChIP-seq (seedling)
- ERO2 (AT2G38960), endoplasmic reticulum oxidoreductins 2: ChIP-seq (seedling)
- AT2G39260, regulator of nonsense transcripts UPF2: ChIP-seq (seedling)
- AT2G39280, Ypt/Rab-GAP domain of gyp1p superfamily protein: ChIP-seq (seedling)
- PGP1 (AT2G39290), phosphatidylglycerolphosphate synthase 1: ChIP-seq (seedling)
- CLC2 (AT2G40060), Clathrin light chain protein: ChIP-seq (seedling)
- AT2G40070, flocculation FLO11-like protein: ChIP-seq (seedling)
- DREB2C (AT2G40340), Integrase-type DNA-binding superfamily protein: ChIP-seq (seedling)
- AT2G40650, PRP38 family protein: ChIP-seq (seedling)
- ATG18C (AT2G40810), autophagy-like protein: ChIP-seq (seedling)
- AT2G41090, Calcium-binding EF-hand family protein: ChIP-seq (seedling)
- AT2G41150, plant/protein: ChIP-seq (seedling)
- AT2G41380, S-adenosyl-L-methionine-dependent methyltransferases superfamily protein: ChIP-seq (seedling)
- AT2G42310, ESSS subunit of NADH:ubiquinone oxidoreductase (complex I) protein: ChIP-seq (seedling)
- AT2G42450, alpha/beta-Hydrolases superfamily protein: ChIP-seq (seedling)
- AT2G42720, FBD, F-box, Skp2-like and Leucine Rich Repeat domains containing protein: ChIP-seq (seedling)
- RLP29 (AT2G42800), receptor like protein 29: ChIP-seq (seedling)
- AT2G42980, Eukaryotic aspartyl protease family protein: ChIP-seq (seedling)
- AT2G43220, Cysteine/Histidine-rich C1 domain family protein: ChIP-seq (seedling)
- AT2G43240, Nucleotide-sugar transporter family protein: ChIP-seq (seedling)
- GPX3 (AT2G43350), glutathione peroxidase 3: ChIP-seq (seedling)
- AT2G43420, 3-beta hydroxysteroid dehydrogenase/isomerase family protein: ChIP-seq (seedling)
- EDE1 (AT2G44190), ENDOSPERM DEFECTIVE protein (DUF566): ChIP-seq (seedling)
- AT2G44280, Major facilitator superfamily protein: ChIP-seq (seedling)
- AT2G44290, Bifunctional inhibitor/lipid-transfer protein/seed storage 2S albumin superfamily protein: ChIP-seq (seedling)
- AT2G44510, CDK inhibitor P21 binding protein: ChIP-seq (seedling)
- AT2G45030, Translation elongation factor EFG/EF2 protein: ChIP-seq (seedling)
- SSE1 (AT2G45690), shrunken seed protein (SSE1): ChIP-seq (seedling)
- AT2G45695, Ubiquitin related modifier 1: ChIP-seq (seedling)
- AT2G45860, uncharacterized protein: ChIP-seq (seedling)
- AT2G45870, Bestrophin-like protein: ChIP-seq (seedling)
- AT2G46290, Transducin/WD40 repeat-like superfamily protein: ChIP-seq (seedling)
- AT2G46300, Late embryogenesis abundant (LEA) hydroxyproline-rich glycoprotein family: ChIP-seq (seedling)
- CNGC12 (AT2G46450), cyclic nucleotide-gated channel 12: ChIP-seq (seedling)
- GulLO2 (AT2G46750), D-arabinono-1,4-lactone oxidase family protein: ChIP-seq (seedling)
- ASY3 (AT2G46980), asynaptic protein: ChIP-seq (seedling)
- IAA20 (AT2G46990), indole-3-acetic acid inducible 20: ChIP-seq (seedling)
- AT2G47090, zinc ion binding/nucleic acid binding protein: ChIP-seq (seedling)
- DUF6 (AT2G47230), agenet domain protein (DOMAIN OF UNKNOWN FUNCTION 724 6): ChIP-seq (seedling)
- SWI3A (AT2G47620), SWITCH/sucrose nonfermenting 3A: ChIP-seq (seedling)
- AT2G47830, Cation efflux family protein: ChIP-seq (seedling)
- AGP26 (AT2G47930), arabinogalactan protein 26: ChIP-seq (seedling)
- AT3G01160, pre-rRNA-processing ESF1-like protein: ChIP-seq (seedling)
- AT3G01380, sulfatase and phosphatidylinositolglycan class N domain-containing protein: ChIP-seq (seedling)
- AT3G01450, ARM repeat superfamily protein: ChIP-seq (seedling)
- LSF1 (AT3G01510), uncharacterized protein: ChIP-seq (seedling)
- AT3G01740, Mitochondrial ribosomal protein L37: ChIP-seq (seedling)
- AT3G01820, P-loop containing nucleoside triphosphate hydrolases superfamily protein: ChIP-seq (seedling)
- AT3G01930, Major facilitator superfamily protein: ChIP-seq (seedling)
- WRKY45 (AT3G01970), WRKY DNA-binding protein 45: ChIP-seq (seedling)
- AT3G02080, Ribosomal protein S19e family protein: ChIP-seq (seedling)
- MPPBETA (AT3G02090), Insulinase (Peptidase family M16) protein: ChIP-seq (seedling)
- AT3G02270, Trimeric LpxA-like enzyme: ChIP-seq (seedling)
- AT3G02320, N2,N2-dimethylguanosine tRNA methyltransferase: ChIP-seq (seedling)
- AT3G02420, dihydroflavonol 4-reductase/flavanone protein: ChIP-seq (seedling)
- AT3G02530, TCP-1/cpn60 chaperonin family protein: ChIP-seq (seedling)
- NBS1 (AT3G02680), nijmegen breakage syndrome 1: ChIP-seq (seedling)
- VTC4 (AT3G02870), Inositol monophosphatase family protein: ChIP-seq (seedling)
- AT3G03060, P-loop containing nucleoside triphosphate hydrolases superfamily protein: ChIP-seq (seedling)
- AT3G03130, lisH domain-like protein: ChIP-seq (seedling)
- EXPA13 (AT3G03220), expansin A13: ChIP-seq (seedling)
- AT3G03456: ChIP-seq (seedling)
- AT3G03560, uncharacterized protein: ChIP-seq (seedling)
- AT3G03570, signal transducer, putative (DUF3550/UPF0682): ChIP-seq (seedling)
- AT3G04040, uncharacterized protein: ChIP-seq (seedling)
- AT3G04230, Ribosomal protein S5 domain 2-like superfamily protein: ChIP-seq (seedling)
- AT3G04780, PITH domain protein (DUF1000): ChIP-seq (seedling)
- DRT102 (AT3G04880), DNA-damage-repair/toleration protein (DRT102): ChIP-seq (seedling)
- AT3G04903, Defensin-like (DEFL) family protein: ChIP-seq (seedling)
- AT3G05130, paramyosin-like protein: ChIP-seq (seedling)
- AT3G05180, GDSL-like Lipase/Acylhydrolase superfamily protein: ChIP-seq (seedling)
- CPA (AT3G05520), Subunits of heterodimeric actin filament capping protein Capz superfamily: ChIP-seq (seedling)
- AT3G05550, Hypoxia-responsive family protein: ChIP-seq (seedling)
- TRM6 (AT3G05750), serine-rich adhesin for platelets-like protein: ChIP-seq (seedling)
- LON3 (AT3G05780), lon protease 3: ChIP-seq (seedling)
- AT3G06600, uncharacterized protein: ChIP-seq (seedling)
- AT3G06980, DEA(D/H)-box RNA helicase family protein: ChIP-seq (seedling)
- AT3G07000, Cysteine/Histidine-rich C1 domain family protein: ChIP-seq (seedling)
- AT3G07150, amino acid-ligase: ChIP-seq (seedling)
- AT3G07590, Small nuclear ribonucleoprotein family protein: ChIP-seq (seedling)
- p24beta2 (AT3G07680), emp24/gp25L/p24 family/GOLD family protein: ChIP-seq (seedling)
- AT3G08610, NADH dehydrogenase ubiquinone 1 alpha subcomplex subunit: ChIP-seq (seedling)
- AT3G08630, alphavirus core family protein (DUF3411): ChIP-seq (seedling)
- AT3G08840, D-alanine-D-alanine ligase family: ChIP-seq (seedling)
- AT3G09430, peptide transporter family protein: ChIP-seq (seedling)
- AT3G09500, Ribosomal L29 family protein: ChIP-seq (seedling)
- MCM8 (AT3G09660), minichromosome maintenance 8: ChIP-seq (seedling)
- AT3G09720, P-loop containing nucleoside triphosphate hydrolases superfamily protein: ChIP-seq (seedling)
- AT3G09730, POLAR LOCALIZATION DURING ASYMMETRIC DIVISION AND protein: ChIP-seq (seedling)
- UBQ8 (AT3G09790), ubiquitin 8: ChIP-seq (seedling)
- KCS14 (AT3G10280), 3-ketoacyl-CoA synthase 14: ChIP-seq (seedling)
- AT3G10880, tropomyosin: ChIP-seq (seedling)
- ELO1 (AT3G11220), Paxneb protein-like protein: ChIP-seq (seedling)
- AT3G11350, Pentatricopeptide repeat (PPR) superfamily protein: ChIP-seq (seedling)
- ANT1 (AT3G11900), aromatic and neutral transporter 1: ChIP-seq (seedling)
- RGTB2 (AT3G12070), RAB geranylgeranyl transferase beta subunit 2: ChIP-seq (seedling)
- ALIS1 (AT3G12740), ALA-interacting subunit 1: ChIP-seq (seedling)
- SDRB (AT3G12800), short-chain dehydrogenase-reductase B: ChIP-seq (seedling)
- AT3G12870, uncharacterized protein: ChIP-seq (seedling)
- AT3G12880, Plant invertase/pectin methylesterase inhibitor superfamily protein: ChIP-seq (seedling)
- AT3G13820, F-box and associated interaction domains-containing protein: ChIP-seq (seedling)
- AT3G14160, 2-oxoglutarate-dependent dioxygenase family protein: ChIP-seq (seedling)
- AT3G14860, NHL domain-containing protein: ChIP-seq (seedling)
- DJ1A (AT3G14990), Class I glutamine amidotransferase-like superfamily protein: ChIP-seq (seedling)
- AT3G15180, ARM repeat superfamily protein: ChIP-seq (seedling)
- MBD11 (AT3G15790), methyl-CPG-binding domain 11: ChIP-seq (seedling)
- PDX1.2 (AT3G16050), pyridoxine biosynthesis 1.2: ChIP-seq (seedling)
- EMB2083 (AT3G16290), AAA-type ATPase family protein: ChIP-seq (seedling)
- AT3G16530, Legume lectin family protein: ChIP-seq (seedling)
- AT3G16650, Transducin/WD40 repeat-like superfamily protein: ChIP-seq (seedling)
- HEB2 (AT3G16730), condensin-2 complex subunit H2-like protein: ChIP-seq (seedling)
- AT3G16780, Ribosomal protein L19e family protein: ChIP-seq (seedling)
- AT3G17030, Nucleic acid-binding proteins superfamily: ChIP-seq (seedling)
- RPL3P (AT3G17465), ribosomal protein L3 plastid: ChIP-seq (seedling)
- AT3G17580, SsrA-binding protein: ChIP-seq (seedling)
- AT3G17640, Leucine-rich repeat (LRR) family protein: ChIP-seq (seedling)
- UMAMIT4 (AT3G18200), nodulin MtN21 /EamA-like transporter family protein: ChIP-seq (seedling)
- AT3G18210, 2-oxoglutarate (2OG) and Fe(II)-dependent oxygenase superfamily protein: ChIP-seq (seedling)
- AT3G18320, F-box and associated interaction domains-containing protein: ChIP-seq (seedling)
- AT3G18420, Protein prenylyltransferase superfamily protein: ChIP-seq (seedling)
- AT3G18860, transducin family protein / WD-40 repeat family protein: ChIP-seq (seedling)
- POK2 (AT3G19050), phragmoplast orienting kinesin 2: ChIP-seq (seedling)
- AT3G19400, Cysteine proteinases superfamily protein: ChIP-seq (seedling)
- AT3G19470, F-box and associated interaction domains-containing protein: ChIP-seq (seedling)
- ARC5 (AT3G19720), P-loop containing nucleoside triphosphate hydrolases superfamily protein: ChIP-seq (seedling)
- ATHXK4 (AT3G20040), Hexokinase: ChIP-seq (seedling)
- TCP-1 (AT3G20050), T-complex protein 1 alpha subunit: ChIP-seq (seedling)
- CYP705A22 (AT3G20130), cytochrome P450, family 705, subfamily A, polypeptide 22: ChIP-seq (seedling)
- AT3G20240, Mitochondrial substrate carrier family protein: ChIP-seq (seedling)
- AT3G20395, RING/U-box superfamily protein: ChIP-seq (seedling)
- GRP5 (AT3G20470), glycine-rich protein 5: ChIP-seq (seedling)
- AT3G20930, RNA-binding (RRM/RBD/RNP motifs) family protein: ChIP-seq (seedling)
- ABCG15 (AT3G21090), ABC-2 type transporter family protein: ChIP-seq (seedling)
- AT3G22415, uncharacterized protein: ChIP-seq (seedling)
- IGPD (AT3G22425), imidazoleglycerol-phosphate dehydratase: ChIP-seq (seedling)
- AT3G22570, Bifunctional inhibitor/lipid-transfer protein/seed storage 2S albumin superfamily protein: ChIP-seq (seedling)
- PBD1 (AT3G22630), 20S proteasome beta subunit D1: ChIP-seq (seedling)
- AT3G22670, Pentatricopeptide repeat (PPR) superfamily protein: ChIP-seq (seedling)
- HMT3 (AT3G22740), homocysteine S-methyltransferase 3: ChIP-seq (seedling)
- DMC1 (AT3G22880), DNA repair (Rad51) family protein: ChIP-seq (seedling)
